Organism: Homo sapiens
Source: UniProt tissue, tissue

Members (4):
ARX, ICAM5, KCNH3, KCNH4

Category: Telencephalon